ITM2C (integral membrane protein 2C)
Signalling relations curated in SPIKE. Organism: Homo sapiens.

- Interacts with: STT3A (Y2H) [PMID 17145710]; RNF7 (IP) [PMID 16189514]; MTNR1B (Y2H) [PMID 17145710]